Organism: Sodalis glossinidius (strain morsitans)

Sub-pathway: L-histidine from 5-phospho-alpha-D-ribose 1-diphosphate
Step 1 of 9: ATP phosphoribosyltransferase, gene hisG (SG1130), UniProt Q2NTX0, EC 2.4.2.17
  1-(5-phospho-beta-D-ribosyl)-ATP + diphosphate = 5-phospho-alpha-D-ribose 1-diphosphate + ATP [RHEA:18473]
  Cofactors: Mg(2+)
  Regulation: Feedback inhibited by histidine.
  Location: Cytoplasm
  Function: Catalyzes the condensation of ATP and 5-phosphoribose 1-diphosphate to form N'-(5'-phosphoribosyl)-ATP (PR-ATP). Has a crucial role in the pathway because the rate of histidine biosynthesis seems to be controlled primarily by regulation of HisG enzymatic activity.
  Evidence for the pathway: by sequence model
Step 4 of 9: 1-(5-phosphoribosyl)-5-[(5-phosphoribosylamino)methylideneamino] imidazole-4-carboxamide isomerase, gene hisA (SG1125), UniProt Q2NTX5, EC 5.3.1.16
  1-(5-phospho-beta-D-ribosyl)-5-[(5-phospho-beta-D-ribosylamino)methylideneamino]imidazole-4-carboxamide = 5-[(5-phospho-1-deoxy-D-ribulos-1-ylimino)methylamino]-1-(5-phospho-beta-D-ribosyl)imidazole-4-carboxamide [RHEA:15469]
  Location: Cytoplasm
  Evidence for the pathway: by sequence model
Step 5 of 9: Imidazole glycerol phosphate synthase subunit HisF, gene hisF (SG1124), UniProt Q2NTX6, EC 4.3.2.10
  5-[(5-phospho-1-deoxy-D-ribulos-1-ylimino)methylamino]-1-(5-phospho-beta-D-ribosyl)imidazole-4-carboxamide + L-glutamine = D-erythro-1-(imidazol-4-yl)glycerol 3-phosphate + 5-amino-1-(5-phospho-beta-D-ribosyl)imidazole-4-carboxamide + L-glutamate + H(+) [RHEA:24793]
  Location: Cytoplasm
  Function: IGPS catalyzes the conversion of PRFAR and glutamine to IGP, AICAR and glutamate. The HisF subunit catalyzes the cyclization activity that produces IGP and AICAR from PRFAR using the ammonia provided by the HisH subunit.
  Evidence for the pathway: by sequence model
Step 6 of 9: Histidine biosynthesis bifunctional protein HisB, gene hisB (SG1127), UniProt Q2NTX3, EC 3.1.3.15, 4.2.1.19
  D-erythro-1-(imidazol-4-yl)glycerol 3-phosphate = 3-(imidazol-4-yl)-2-oxopropyl phosphate + H2O [RHEA:11040]
  L-histidinol phosphate + H2O = L-histidinol + phosphate [RHEA:14465]
  Cofactors: Mg(2+), Zn(2+)
  Location: Cytoplasm
  Evidence for the pathway: by sequence model
Step 7 of 9: Histidinol-phosphate aminotransferase, gene hisC (SG1128), UniProt Q2NTX2, EC 2.6.1.9
  L-histidinol phosphate + 2-oxoglutarate = 3-(imidazol-4-yl)-2-oxopropyl phosphate + L-glutamate [RHEA:23744]
  Cofactors: pyridoxal 5'-phosphate
  Evidence for the pathway: by sequence model
Step 8 of 9: Histidine biosynthesis bifunctional protein HisB, gene hisB (SG1127), UniProt Q2NTX3, EC 3.1.3.15, 4.2.1.19
  D-erythro-1-(imidazol-4-yl)glycerol 3-phosphate = 3-(imidazol-4-yl)-2-oxopropyl phosphate + H2O [RHEA:11040]
  L-histidinol phosphate + H2O = L-histidinol + phosphate [RHEA:14465]
  Cofactors: Mg(2+), Zn(2+)
  Location: Cytoplasm
  Evidence for the pathway: by sequence model

Pathway: L-histidine biosynthesis (amino-acid biosynthesis) in Sodalis glossinidius (strain morsitans).
